Acetyl-CoA biosynthesis in Streptococcus pneumoniae (strain ATCC 700669 / Spain 23F-1)

Class: Metabolic intermediate biosynthesis

Sub-pathway: acetyl-CoA from acetate
Step 1 of 2: Acetate kinase, gene ackA (SPN23F20660), UniProt B8ZPA4, EC 2.7.2.1
  acetate + ATP = acetyl phosphate + ADP [RHEA:11352]
  Cofactors: Mg(2+), Mn(2+)
  Location: Cytoplasm
  Evidence for the pathway: by sequence model
